Organism: Homo sapiens
Source: ICELLNET, functional category of intercellular communication
Parent category: receptor

Members (10):
IL18R1, IL18RAP, IL1R1, IL1R2, IL1RAP, IL1RAPL1, IL1RAPL2, IL1RL1, IL1RL2, SIGIRR

Category: cytokine il1 family